CPS1 (Homo sapiens): relations recorded in HumanCyc
These relations were computed from reaction records, so a cited paper may support only one of the underlying steps.

CPS1 catalyses a step that follows the step catalysed by ADA [PMID 6249820, 6947796, 7248316, 12381379]; ADAT1 [PMID 6249820, 7248316]; AICDA [PMID 6249820, 7248316, 11727199]; ALDH6A1 [PMID 6249820, 7248316, 10947204]; AMPD1 [PMID 6249820, 7248316]; AMPD2 [PMID 6249820, 7248316, 7646062, 15646034]; AMPD3 [PMID 6249820, 7248316]; AOC1 [PMID 6249820, 7248316, 8144586]; AOC2 [PMID 6249820, 7248316, 19588076]; AOC3 [PMID 6249820, 7248316, 8920635, 19588076]; ASPDH [PMID 6249820, 7248316]; ASPG [PMID 6249820, 7248316, 28542249]; ASRGL1 [PMID 6249820, 7248316, 10347186, 11984834, 12853138, 19839645]; BTD [PMID 6249820, 7248316]; CDA [PMID 6249820, 7248316, 7923172]; CTH [PMID 6249820, 7248316, 10212249, 19261609, 23600844]; DAO [PMID 6249820, 7248316, 16616139]; DCTD [PMID 6249820, 7248316, 7685356]; F13A1 [PMID 6249820, 7248316, 21742792]; F13B [PMID 6249820, 7248316, 21742792]; FAAH [PMID 6249820, 7248316, 9122178, 9822713]; FAAH2 [PMID 6249820, 7248316, 17015445]; FTCD [PMID 6249820, 7248316, 12815595]; GDA [PMID 2372926, 3966794, 6249820, 7248316, 10075721, 20023034]; GNPDA1 [PMID 6249820, 7248316].
CPS1 catalyses a step that follows the step catalysed by GNPDA2 [PMID 6249820, 7248316]; HAL [PMID 6249820, 7248316, 8530107]; HMBS [PMID 6249820, 6769048, 7248316]; IL4I1 [PMID 6249820, 7248316]; KYAT1 [PMID 6249820, 7248316, 7883047]; KYAT3 [PMID 6249820, 7248316]; LOX [PMID 6249820, 7248316]; LOXL1 [PMID 6249820, 7248316]; LOXL2 [PMID 6249820, 7248316]; LOXL3 [PMID 6249820, 7248316]; LOXL4 [PMID 6249820, 7248316]; MAOA [PMID 3996536, 4156831, 6249820, 7248316, 11134050, 11812236]; MAOB [PMID 3996536, 4156831, 6249820, 7248316, 11134050, 16402116]; NIT2 [PMID 6249820, 7248316]; NTAN1 [PMID 6249820, 7248316, 21375249]; NTAQ1 [PMID 6249820, 7248316, 19560421]; PADI1 [PMID 6249820, 7248316, 12416996]; PADI2 [PMID 6249820, 7248316, 12392711]; PADI3 [PMID 6249820, 7248316, 11069618]; PADI4 [PMID 6249820, 7248316, 10488123]; PADI6 [PMID 6249820, 7248316, 12654293, 15087120]; PNPO [PMID 6249820, 7248316, 12824491]; QPCT [PMID 6249820, 7248316, 12196024]; RHAG [PMID 6249820, 7248316]; RHBG [PMID 6249820, 7248316].
CPS1 catalyses a step that follows the step catalysed by RHCG [PMID 6249820, 7248316]; SDS [PMID 6249820, 7248316, 18342636]; SDSL [PMID 6249820, 7248316, 18342636]; SLC4A10 [PMID 6249820, 7248316]; SLC4A5 [PMID 6249820, 7248316, 11788353]; SLC4A8 [PMID 6249820, 7248316, 11133997]; TGM1 [PMID 6249820, 7248316, 10196183, 10411887]; TGM2 [PMID 6249820, 7248316]; TGM3 [PMID 6249820, 7248316]; TGM4 [PMID 6249820, 7248316]; TGM5 [PMID 6249820, 7248316]; TGM6 [PMID 6249820, 7248316]; TGM7 [PMID 6249820, 7248316]; UPB1 [PMID 6249820, 7248316, 11508704].
CPS1 catalyses a step that precedes the step catalysed by CAD [PMID 19472, 6249820, 7248316].